Shp2 SUMOylation promotes ERK activation and hepatocellular carcinoma development
Shp2 SUMOylation promotes ERK activation and hepatocellular carcinoma development. Rong Deng, et al. Oncotarget. 2015 Apr 20;6(11):9355-9369. PMC4496222, F7

Shp2 SUMOyaltion promotes activation of the ERK signaling via facilitating the formation of Shp2-Gab1 complex and thereby accelerates HCC cell growth.

Possible Homo sapiens genes, matched automatically to the figure's text: EGFR, GRB2, GAB1
